# IQ domain-containing protein N
KEGG ortholog K26737
Symbol: IQCN

Genes in model organisms:
Homo sapiens (human): IQCN
